Pathway figure: Multiple activating human natural killer (NK) cell receptors and representative signalling pathways of 2B4, NKG2D, DNAM-1 and NKp46/30
Paper: Critical roles of co-activation receptor DNAX accessory molecule-1 in natural killer cell immunity. Peng Xiong, et al. Immunology. 2015 Nov;146(3):369-378. PMC4610626, F2
Candidate Homo sapiens genes, from OCR of the figure and alias matching: LAT, SRC, GRB2, RAC1, SYK, ZAP70, PAK1, VAV3, VAV2, VAV1

Caption: Multiple activating human natural killer (NK) cell receptors and representative signalling pathways of 2B4, NKG2D, DNAM-1 and NKp46/30. (a) SLAM family receptor CRACC (CD319), NTB-A (CD84), and 2B4; e.g. 2B4 transduces signal in ITSM-SAP/EAT-2-Fyn-dependent pathway. (b) NKG2D; e.g. NKG2D/DAP10 transduces signal in DAP10-PI3K-MAPK/Grb2-Vav1-dependent pathway. (c) DNAM-1, NKp80, and NKp65; e.g.DNAM-1 signalling cascade is described in text. (d) NKp46/NKp30, NKp44, CD16 (FcγRIIIA), KAR and CD94/NKG2C. e.g.NKp46/NKp30 transduces signal in ITAM-Syk/ZAP70-dependent pathway, and results in subsequently activation of phosphatidylinositol-3 kinase (PI3K), Vav2/3 and phospholipase C (PLC)-γ1/2. The first step to transduce intracellular signal of all activation receptors is to be phosphorylated by Src family kinases. 2B4 can induce Src homology 2(SH2) domain-containing leucocyte phosphoprotein of 76 000 MW (SLP-76) phosphorylation at Tyr113, whereas NKG2D and DNAM-1 can only induce SLP-76 phosphorylation at Tyr128. Two Vav1, which could inhibit degradation by the E3 ubiquitin ligase c-cbl, bind to two phosphotyrosines of SLP-76 and result in synergistic activation of NK cells. All activation receptors induce ultimately PLC-γ1/2 activation, Ca2+ flux, cytoskeletal reorganization, and result in degranulation and cytokine secretion. SLAM, signalling lymphocytic-activation molecule; ITSM, immunoreceptor tyrosine-based switch motif; SAP, SLAM-associated protein; EAT2, Ewing-sarcoma-associated transcripts 2; MAPK, mitogen-activated protein kinase; Grb2, grow factor binding protein 2; Syk, spleen tyrosine kinase; ZAP, ζ chain-associated protein kinase; LFA-1, lymphocyte function-associated antigen 1; LAT, linker for the activation of T cells; NTAL, non-T-cell activation linker.
